p21(ras)GAP-Fyn-Lyn-Yes complex, thrombin stimulated

Organism: Homo sapiens

Subunits:
Tyrosine-protein kinase Fyn (FYN, UniProt P06241), EC 2.7.10.2. Implicated in the control of cell growth. Plays a role in the regulation of intracellular calcium levels, with isoform 2 showing the greater ability to mobilize cytoplasmic calcium in comparison to isoform 1. Required in brain development and mature brain function with important roles in the regulation of axon growth, axon guidance, and neurite extension. Blocks axon outgrowth and attraction induced by NTN1 by phosphorylating its receptor DDC
Tyrosine-protein kinase Lyn (LYN, UniProt P07948), EC 2.7.10.2
Ras GTPase-activating protein 1 (RASA1, UniProt P20936). Inhibitory regulator of the Ras-cyclic AMP pathway. Stimulates the GTPase of normal but not oncogenic Ras p21; this stimulation may be further increased in the presence of NCK1.
Proto-oncogene tyrosine-protein kinase Yes (YES1, UniProt P07947), EC 2.7.10.2. Promotes infectivity of Neisseria gonorrhoeae in epithelial cells by phosphorylating MCP/CD46